EC 3.1.13.3: oligonucleotidase

Class: Hydrolases (EC 3.-.-.-) > Acting on ester bonds (EC 3.1.-.-) > Exoribonucleases producing 5'-phosphomonoesters (EC 3.1.13.-)
Reaction catalysed:
- Exonucleolytic cleavage of oligonucleotides to yield nucleoside 5'-phosphates
Comments:
- Also hydrolyzes NAD(+) to NMN and AMP.
- Formerly EC 3.1.4.19.
